TAF12: pathway-derived functional interactions
Reactome functional interaction network. Organism: Homo sapiens.

- TAF12 acts on [catalysis] TP53.
- TAF12 is acted on by [catalysis, expression control, same complex, shared input] GTF2F1.
- TAF12 is acted on by [catalysis, same complex, shared input] CCNH, CDK7, ERCC2, ERCC3, GTF2F2, GTF2H1, GTF2H2, GTF2H3, GTF2H4, GTF2H5, MNAT1, POLR2A, POLR2B, POLR2C, POLR2D, POLR2E, POLR2F, POLR2G, POLR2H, POLR2I, POLR2J, POLR2K, POLR2L.
- TAF12 is acted on by [expression control, same complex, shared input] GTF2B, MAX, MYC.
- TAF12 is acted on by [expression control, same complex] TAF1, TAF7.
- TAF12 is acted on by [expression control, same reaction] EP300.
- TAF12 is acted on by [expression control] BCL3, BCLAF1, ELF1, GABPA, POU2F2, SMARCA4, SMARCB1, TAL1.
- TAF12 is functionally linked, without direction, to [same complex, shared input] GTF2A1, GTF2A2, GTF2E1, GTF2E2, KAT2A, SUPT3H, SUPT7L, TAF10, TAF9, TRRAP.
- TAF12 is functionally linked, without direction, to [same complex] ATXN7, ATXN7L3, ENY2, SAP130, SGF29, SUPT20H, TADA1, TADA2B, TADA3, TAF11, TAF13, TAF15, TAF1L, TAF2, TAF3, TAF4, TAF4B, TAF5, TAF5L, TAF6, TAF6L, TAF9B, TBP, USP22.
- TAF12 is functionally linked, without direction, to [same reaction] CREBBP.